N-acetylneuraminate degradation in Escherichia coli O6:K15:H31 (strain 536 / UPEC)

Class: Amino-sugar metabolism

Sub-pathway: D-fructose 6-phosphate from N-acetylneuraminate
Step 1 of 5: N-acetylneuraminate lyase, gene nanA (ECP_3308), UniProt Q0TCP1, EC 4.1.3.3
  aceneuramate = aldehydo-N-acetyl-D-mannosamine + pyruvate [RHEA:23296]
  Location: Cytoplasm
  Evidence for the pathway: by sequence model
Step 2 of 5: N-acetylmannosamine kinase, gene nanK (ECP_3305), UniProt Q0TCP4, EC 2.7.1.60
  an N-acyl-D-mannosamine + ATP = an N-acyl-D-mannosamine 6-phosphate + ADP + H(+) [RHEA:23832]
  Function: Catalyzes the phosphorylation of N-acetylmannosamine (ManNAc) to ManNAc-6-P.
  Evidence for the pathway: by sequence model
Step 3 of 5: N-acetylmannosamine-6-phosphate 2-epimerase, gene nanE (ECP_3306), UniProt Q0TCP3, EC 5.1.3.9
  an N-acyl-D-mannosamine 6-phosphate => an N-acyl-D-glucosamine 6-phosphate [RHEA:23932]
  aldehydo-N-acetyl-D-mannosamine 6-phosphate => N-acetyl-D-glucosamine 6-phosphate [RHEA:25257]
  Function: Epimerase involved in the degradation of sialic acid. Converts N-acetylmannosamine-6-phosphate (ManNAc-6-P) to N-acetylglucosamine-6-phosphate (GlcNAc-6-P).
  Evidence for the pathway: by sequence model
Step 5 of 5: Glucosamine-6-phosphate deaminase, gene nagB (ECP_0690), UniProt Q0TK13, EC 3.5.99.6
  alpha-D-glucosamine 6-phosphate + H2O = beta-D-fructose 6-phosphate + NH4(+) [RHEA:12172]
  Regulation: Allosterically activated by N-acetylglucosamine 6-phosphate (GlcNAc6P).
  Function: Catalyzes the reversible isomerization-deamination of glucosamine 6-phosphate (GlcN6P) to form fructose 6-phosphate (Fru6P) and ammonium ion.
  Evidence for the pathway: by sequence model
